MNXR169662: reaction in the MetaNetX namespace

Reaction: (8Z,11Z,14Z)-eicosatrienoate (MNXM1370278) + O2 (MNXM735438) = (8R)-hydroperoxy-(9E,11Z,14Z)-eicosatrienoate (MNXM163052)
Mass and charge balanced.
Compounds:
- (8Z,11Z,14Z)-eicosatrienoate (MNXM1370278; chebi:71589), C20H33O2, charge -1, SMILES CCCCC/C=C\C/C=C\C/C=C\CCCCCCC(=O)[O-]
- O2 (MNXM735438; chebi:15379), O2, charge 0, SMILES O=O
- (8R)-hydroperoxy-(9E,11Z,14Z)-eicosatrienoate (MNXM163052; chebi:134051), C20H33O4, charge -1, SMILES CCCCC/C=C\C/C=C\C=C\[C@@H](CCCCCCC(=O)[O-])OO

The same reaction in each source database:
- Rhea 51324: (8Z,11Z,14Z)-eicosatrienoate + O2 = (8R)-hydroperoxy-(9E,11Z,14Z)-eicosatrienoate
